Type: protein
Organism: Homo sapiens

Targets:
1. [this protein] is a component of SMAD2/[this protein] (complex). PMID 11389444
2. [this protein] destabilizes SMAD1 by polyubiquitination. PMID 11158580
3. [this protein] destabilizes SMAD2 by polyubiquitination. PMID 11016919
4. [this protein] destabilizes SMAD7 by polyubiquitination. PMID 11163210
5. [this protein] destabilizes STAMBP by polyubiquitination. PMID 14755250
6. [this protein] destabilizes TGFBR1 by polyubiquitination. PMID 11163210
7. [this protein] destabilizes TGFBR2 by polyubiquitination. PMID 11163210
8. [this protein] up-regulates the activity of TNFRSF1B by ubiquitination. PMID 18671942
9. [this protein] up-regulates the activity of UBE2D1 by ubiquitination at Lys144. PMID 24709419
10. [this protein] down-regulates BMPR1A by ubiquitination. PMID 22298955
11. [this protein] down-regulates BMPR2 by ubiquitination. PMID 22298955
12. [this protein] destabilizes KLF5 by ubiquitination. PMID 34035464
13. [this protein] down-regulates the activity of SKIL by ubiquitination. PMID 11389444
14. [this protein] down-regulates SMAD1 by ubiquitination. PMID 22298955
15. [this protein] destabilizes SMAD1 by ubiquitination. PMID 22298955
16. [this protein] down-regulates SMAD1/5/8 (protein family) by ubiquitination. PMID 22298955
17. [this protein] down-regulates the activity of SMAD2 by ubiquitination. PMID 11016919
18. [this protein] down-regulates SMAD5 by ubiquitination. PMID 22298955
19. [this protein] destabilizes SMAD5 by ubiquitination. PMID 22298955
20. [this protein] down-regulates the activity of SMAD7 by ubiquitination. PMID 18448069
21. [this protein] down-regulates SMAD9 by ubiquitination. PMID 22298955
22. [this protein] down-regulates the activity of TGFBR1 by ubiquitination. PMID 11163210, PMID 17317136
23. [this protein] down-regulates the activity of TGFBR2 by ubiquitination. PMID 22298955
24. [this protein] destabilizes YY1 by ubiquitination. PMID 24803334

Regulator: SMURF2
Identifier: Q9HAU4
Protein name: E3 ubiquitin-protein ligase SMURF2